Putrescine biosynthesis via L-ornithine pathway in Mus pahari (Indochinese shrew-like mouse) (Coelomys pahari)

Class: Amine and polyamine biosynthesis

Sub-pathway: putrescine from L-ornithine
Step 1 of 1: Ornithine decarboxylase, gene Odc1, UniProt P27119, EC 4.1.1.17
  L-ornithine + H(+) = putrescine + CO2 [RHEA:22964]
  Cofactors: pyridoxal 5'-phosphate
  Regulation: Inhibited by antizymes (AZs) OAZ1, OAZ2 and OAZ3 in response to polyamine levels. AZs inhibit the assembly of the functional homodimer by binding to ODC monomers. Additionally, OAZ1 targets ODC monomers for ubiquitin-independent proteolytic destruction by the 26S proteasome.
